Pathway figure: Protein kinase A signaling
Paper: Elucidating biological risk factors in suicide: role of protein kinase A. Yogesh Dwivedi, et al. Prog Neuropsychopharmacol Biol Psychiatry. ;35(4):831-841. PMC3026860, F1

Caption: Overview of protein kinase A signaling. In this signaling pathway, the binding of neurotransmitter (NT) to G protein–coupled receptors leads to the activation of G proteins, which, in turn, activate adenylyl cyclase, leading to the production of cyclic adenosine monophosphate (cAMP). In the inactive state, the α subunit of G protein is bound to guanosine diphosphate (GDP) and to βγ subunits. The binding of agonists to receptors causes an interaction of receptors with G proteins, which, in turn, releases GDP in exchange with guanosine triphosphate (GTP). This leads to generation of α-GTP and a βγ subunit dimer. Both α and βγ subunits can interact with effectors. Protein kinase A (PKA) is a holoenzyme composed of two subunits: regulatory (R) and catalytic (C). These regulatory and catalytic subunits form a tetrameric holoenzyme (R2C2). In the absence of cAMP, PKA exists as a stable inactive tetramer. The catalytic activity of cAMP is suppressed when the C subunits form a complex with the R subunits. Cyclic AMP, generated in response to adenylyl cyclase activation, binds to the R subunits of tetrameric PKA holoenzymes. The binding of cAMP to an R subunit lowers its affinity for the C subunit. This causes the release of free C subunits. The C subunit can catalyze phosphorylation of substrates in the cytoplasm or, after translocation of the C subunits, in the nucleus. Protein kinase A is also anchored with A kinase–anchoring proteins, causes compartmentalized localization of PKA, and initiates phosphorylation of substrates in a localized fashion. One of the substrates of PKA is transcription factor cAMP response element binding (CREB) protein, which regulates the transcription of many neuronally expressed genes, including brain-derived neurotrophic factor (BDNF). The exchange protein activated by cAMP (Epac) is stimulated by cAMP to exchange GDP with GTP on Rap1. Rap1 can also be regulated by phosphorylation by a C subunit of PKA. Deactivation of PKA is achieved through degradation of cAMP to 5’AMP by cAMP-specific phosphodiesterases (PDEs).
